Reaction: (25S)-3alpha,7alpha,12alpha-trihydroxy-5beta-cholestan-26-oyl-CoA:acceptor 24,25-oxidoreductase
KEGG reaction R08735

## Equation
(25S)-3alpha,7alpha,12alpha-Trihydroxy-5beta-cholestan-26-oyl-CoA + Acceptor <=> (24E)-3alpha,7alpha,12alpha-Trihydroxy-5beta-cholest-24-enoyl-CoA + Reduced acceptor

## Compounds
- Acceptor (C00028)
- Reduced acceptor (C00030)
- (24E)-3alpha,7alpha,12alpha-Trihydroxy-5beta-cholest-24-enoyl-CoA (C05460, C48H78N7O20P3S)
- (25S)-3alpha,7alpha,12alpha-Trihydroxy-5beta-cholestan-26-oyl-CoA (C17343, C48H80N7O20P3S)

## Substrate-product pairs
- (24E)-3alpha,7alpha,12alpha-Trihydroxy-5beta-cholest-24-enoyl-CoA / (25S)-3alpha,7alpha,12alpha-Trihydroxy-5beta-cholestan-26-oyl-CoA (RC01942)

## Pathways
- Primary bile acid biosynthesis (map00120)
- Metabolic pathways (map01100)

## Modules
- Bile acid biosynthesis, cholesterol => cholate/chenodeoxycholate (M00104)
- beta-Oxidation, peroxisome, tri/dihydroxycholestanoyl-CoA => choloyl/chenodeoxycholoyl-CoA (M00862)

## Enzymes
- 3alpha,7alpha,12alpha-trihydroxy-5beta-cholestanoyl-CoA 24-hydroxylase (EC 1.17.99.3)

## Orthologs
- 3alpha,7alpha,12alpha-trihydroxy-5beta-cholestanoyl-CoA 24-hydroxylase (ACOX2, K10214): human ACOX2

## Comment
- branched-chain acyl-CoA oxidase uses oxygen as the acceptor (similar to ec 1.3.3.6, R00388)
